# Cholesteryl Ester Transfer Protein Deficiency
Organism: Homo sapiens
Source: DisGeNet, disease

Members (2):
APOC3, CETP